Pathway figure: The glycerol metabolic pathway in Klebsiella
Paper: The role of budABC on 1,3-propanediol and 2,3-butanediol production from glycerol in Klebsiella pneumoniae CICIM B0057. Xinyao Lu, et al. Bioengineered. 2016 Nov-Dec;7(6):439-444. PMC5094627, Figure 1
Automatic matches of the figure's words to Homo sapiens gene names (unchecked): WDTC1, CXCL1, PAEP
